Regulator: SETMAR (SET and mariner transposase domain methyltransferase)
Species: Homo sapiens
Database: CollecTRI2
Regulator class: candidate transcription cofactor
Content: signed links from curated resources and from text mining of abstracts (ExTRI2); counts in brackets are statements of an increase or a decrease

Activated targets (1):
- CHEK1 (checkpoint kinase 1): ExTRI2; PMID 25024738

Repressed targets (1):
- TOP2A (DNA topoisomerase II alpha): ExTRI2 (2 up, 2 down); PMID 22163192, 19458360, 18790802

Targets with no sign in the literature, given a positive sign by the database's default rules (6):
- NANOG (Nanog homeobox): ExTRI2; PMID 25333365
- POU5F1 (POU class 5 homeobox 1): ExTRI2; PMID 25333365
- PRPF19 (pre-mRNA processing factor 19): ExTRI2; PMID 20416268
- SLU7 (spliceosome associated SLU7): ExTRI2; PMID 25795785
- SNRNP70 (small nuclear ribonucleoprotein U1 subunit 70): ExTRI2; PMID 25795785
- SOX2 (SRY-box transcription factor 2): ExTRI2; PMID 25333365
